Ortholog: chitin elicitor-binding protein
KEGG ortholog K13473
Symbol: CEBIP

[Pathways]
Plant-pathogen interaction (map04626)

[Genes in model organisms]
Oryza sativa japonica (Japanese rice): CEBIP

[References]
Kaku H et al. Plant cells recognize chitin fragments for defense signaling through a plasma membrane receptor. Proc Natl Acad Sci U S A 103:11086-91 (2006) PMID:16829581
